Text mining of the figure suggests these Homo sapiens genes: PTK2, PIK3CA, PIK3CB, PIK3CD, PIK3CG, PIK3R3, PIK3R4, PIK3R5, PIK3R6, PIK3R1, PIK3R2, STAT3, JAK1

Caption: Neutrophils in 2D environments increase reactive oxygen species (ROS) production and neutrophil extracellular trap formation (NETosis) when the surface stiffness increases and when the surface is coated with fibronectin through the focal adhesion kinase/phosphatidylinositol 3-kinase (FAK/PI3K) signaling pathway. Stronger neutrophil adhesion to the 2D surface also increases ROS production. In 3D environments, neutrophils decrease ROS production as the surrounding matrix stiffness increases in a Janus kinase 1/Signal transducer and activator of transcription 3 (JAK1/STAT3) signaling-dependent manner
Paper: Regulation of neutrophil function by the extracellular matrix. Christopher J. Calo, et al. Biochem Soc Trans. 2025 Nov;53(5). PMC12687429, F3
Pathway figure: Schematic illustration summarizing findings from [91] and [101] r
